Organism: Klebsiella pneumoniae subsp. pneumoniae MGH 78578
Source: RegPrecise 3
Regulator type: RNA regulatory element
Size: 3 genes in 1 operons
Method: comparative genomics reconstruction; positions are relative to the first gene's start codon

Regulated operons:
- thrA-thrB-thrC. Element: CATCGGCATGATTAC... at -142 (score 125.3). Genes: thrA (KPN_00002): Aspartokinase (EC 2.7.2.4) / Homoserine dehydrogenase (EC 1.1.1.3); thrB (KPN_00003): Homoserine kinase (EC 2.7.1.39); thrC (KPN_00004): Threonine synthase (EC 4.2.3.1).

Regulon: Thr_leader regulon
Biological process: Threonine biosynthesis
Regulator family: RF00506
Regulog: Thr_leader - Enterobacteriales
